Pathways involved in cardiac energy metabolism
Mitochondrial energy metabolism in heart failure: a question of balance. Janice M. Huss, et al. J Clin Invest. 2005 Mar 1;115(3):547-555. PMC1052011, F1

Pathways involved in cardiac energy metabolism. FA and glucose oxidation are the main ATP-generating pathways in the adult mammalian heart. Acetyl-CoA derived from FA and glucose oxidation is further oxidized in the TCA cycle to generate NADH and FADH2, which enter the electron transport/oxidative phosphorylation pathway and drive ATP synthesis. Genes encoding enzymes involved at multiple steps of these metabolic pathways (i.e., uptake, esterification, mitochondrial transport,and oxidation) are transcriptionally regulated by PGC-1α with its nuclear receptor partners, including PPARs and ERRs (blue text). Glucose uptake/oxidation and electron transport/oxidative phosphorylation pathways are also regulated by PGC-1α via other transcription factors, such as MEF-2 and NRF-1. Cyt c, cytochrome c.
